Izumo1 (MGI:MGI:1920706)
Organism: Mus musculus
Type: Gene Ontology causal activity model

Annotated activities:
- Izumo1 has protein binding; input Ace3 [physical interaction: PMID 20421979]
Other statements:
- Izumo1 (located in acrosomal membrane (part of sperm)) [direct assay: PMID 19144954]
- Izumo1 (located in acrosomal membrane (part of spermatid)) [direct assay: PMID 20375058]
- Izumo1 (located in acrosomal vesicle (part of sperm)) [direct assay: PMID 20421979]
- Izumo1 (located in acrosomal vesicle) [direct assay: PMID 32529245]